Ortholog: mannose PTS system EIIC component
KEGG ortholog K02795
Symbol: manY

Reactions catalysed:
Protein N(pi)-phospho-L-histidine + D-Mannose <=> Protein histidine + D-Mannose 6-phosphate (R02630)

Pathways:
Fructose and mannose metabolism (map00051)
Amino sugar and nucleotide sugar metabolism (map00520)
Metabolic pathways (map01100)
Phosphotransferase system (PTS) (map02060)

Functional classification:
KEGG Orthology (KO) > Brite Hierarchies > Protein families: signaling and cellular processes > Transporters
Transporters > Phosphotransferase system (PTS) > Enzyme II > Mannose-specific II component

Genes in model organisms:
Escherichia coli K-12 MG1655: manY

Cross-references:
COG: COG3715
GO: 0022870
TC: 4.A.6.1

References:
Stolz B et al. The mannose transporter of Escherichia coli. Structure and function of the IIABMan subunit. J Biol Chem 268:27094-9 (1993) PMID:8262947
Rhiel E et al. The mannose transporter of Escherichia coli K12: oligomeric structure, and function of two conserved cysteines. Biol Chem Hoppe Seyler 375:551-9 (1994) PMID:7811395
